Organism: Homo sapiens
Source: miRTarBase
Content: experimentally tested microRNA to target interactions; genes are those of the organism named

Weak evidence from CLASH, PMID 23622248 (1):
- H2BC5 (H2B clustered histone 5)

Weak evidence from HITS-CLIP, PMID 19536157 (9):
GRIK3, HOXC8, KREMEN1, KRTAP4-9, LINC00598, MIA3, MTRF1L, PANK3, SAMD4A

Weak evidence from HITS-CLIP, PMID 21572407 (1):
RNF216

Weak evidence from HITS-CLIP, PMID 22927820 (1):
MKLN1

Weak evidence from HITS-CLIP, PMID 23313552 (6):
CAV1, TSKU, VMA12, PIAS2, THOC2, APOL6

Weak evidence from HITS-CLIP, PMID 23824327 (42):
PDPN, MAN1C1, PCDH19, ZDHHC14, FOXF2, GINS2, UBFD1, CHRM2, HBS1L, ST8SIA4, NPTX1, FSIP2, TASL, GPX8, TTF2, KIAA1210, SIPA1L2, SNX24, ACTR2, TNFRSF9, COLEC12, ZSCAN2, FNDC5, TMEM50A, MAK16,
ZMYND8, ARRB1, XIAP, CLEC17A, CHD4, TBXA2R, PLRG1, MAP3K2, SRCAP, PEX26, RABGEF1, PPM1F, GPRASP1, LRIG1, HIF1AN, FAM9C, CARNMT1

Weak evidence from HITS-CLIP, PMID 24906430 (1):
- ERBB2 (erb-b2 receptor tyrosine kinase 2)

Weak evidence from HITS-CLIP, PMID 27418678 (14):
ARID3A, AS3MT, BRD3, COL27A1, FGF23, IGDCC3, MAPRE2, PCDH17, POU3F1, RAB9A, RBM26, SLITRK4, SNX2, SPRING1

Weak evidence from PAR-CLIP, PMID 20371350 (6):
- ADM (adrenomedullin)
- ASB1 (ankyrin repeat and SOCS box containing 1)
- CTCF (CCCTC-binding factor)
- PTMA (prothymosin alpha)
- RRP7A (ribosomal RNA processing 7 homolog A)
- SON (SON DNA and RNA binding protein)

Weak evidence from PAR-CLIP, PMID 21572407 (10):
ASH1L, FBXO28, KIAA1143, LNPK, MAP3K3, MYORG, OTX1, ROBO1, SH3BGRL, TRIM8

Weak evidence from PAR-CLIP, PMID 22012620 (4):
- ADO (2-aminoethanethiol dioxygenase)
- MIB1 (MIB E3 ubiquitin protein ligase 1)
- FKBP9 (FKBP prolyl isomerase 9)
- FAM168B (family with sequence similarity 168 member B)

Weak evidence from PAR-CLIP, PMID 22100165 (5):
- LIMCH1 (LIM and calponin homology domains 1)
- BMPR1A (bone morphogenetic protein receptor type 1A)
- SP8 (Sp8 transcription factor)
- CCDC74A (coiled-coil domain containing 74A)
- CCDC74B (coiled-coil domain containing 74B)

Weak evidence from PAR-CLIP, PMID 23446348 (7):
CDKN1B, CRK, ELK4, MIER3, MRO, PI4K2B, ZNF711

Weak evidence from PAR-CLIP, PMID 23592263 (5):
- ZNF281 (zinc finger protein 281)
- NAV1 (neuron navigator 1)
- BTG2 (BTG anti-proliferation factor 2)
- MTUS1 (microtubule associated scaffold protein 1)
- NAA25 (N-alpha-acetyltransferase 25, NatB auxiliary subunit)

Weak evidence from PAR-CLIP, PMID 24398324 (4):
TPBG, DNAJC10, STRN, POTED

Weak evidence from PAR-CLIP, PMID 26701625 (4):
RBPJ, PRRC2B, MECP2, ZFP36L1

Weak evidence from PAR-CLIP, PMID 27292025 (4):
GNG5, HMGN2, PPEF1, STC2

microRNA: hsa-miR-3140-3p
